CMV latency drives immunosenescence and systemic inflammaging through sustained immune remodeling
Triple Latency as a Driver of Chronic Inflammation: An Integrative View of HSV, EBV, and CMV Persistence in Immunocompetent Hosts. Maria E. Ramos-Nino, et al. Clin Pract. 2026 Apr;16(4). PMC13115291, F3

CMV latency drives immunosenescence and systemic inflammaging through sustained immune remodeling. This schematic illustrates the pathway linking latent cytomegalovirus (CMV) infection to immune aging and chronic inflammatory outcomes. Panel 1 (pale yellow) depicts CMV latency within myeloid and endothelial reservoirs, characterized by episomal persistence, low-level viral gene expression, and continuous antigenic stimulation that primes long-term immune engagement. Panel 2 (mustard) represents the central immune-remodeling hub, where persistent CMV exposure promotes expansion of senescent CD8+CD28− T cells (“memory inflation”) and functional immunosenescence. Viral immune-evasion mechanisms—including MHC-I downregulation (US2/3/6/11), UL18-mediated inhibitory signaling, and reduced NKG2D activation—modulate NK-cell responses and promote expansion of adaptive NKG2C+ NK cells. Together, these processes sustain chronic immune activation while limiting effective viral clearance. Panel 3 (deep amber) illustrates downstream systemic consequences, including elevated inflammatory mediators (IL-6, TNF-α, CRP), chronic low-grade inflammation, and increased risk of frailty, cardiometabolic dysfunction, and cognitive vulnerability. The left-to-right color gradient (pale yellow to deep amber) reflects progression from latent viral persistence to immune remodeling and inflammaging phenotypes. Arrows indicate the direction of progression and feedback interactions within the CMV-driven pathway. Downward (↓) arrows denote increases and decreases in expression or activity, respectively. Schematic generated from author-developed prompts using the FigureLabs AI platform (https://www.figurelabs.ai/, accessed on 21 March 2026) and curated by the author

Possible Homo sapiens genes, matched automatically to the figure's text: IL6, TNF, CRP, CSRP1, PPIAP10, RPSA, USH2A, RPL5, KLRK1, KLRC2
